A drug

Properties
Formula: C21H28BN3O5
Exact mass: 413.2122
Mol weight: 413.28

Efficacy
Antineoplastic, Proteasome inhibitor

Targets
PSMB1
PSMB5

Pathways of the targets
Proteasome (hsa03050)

Class
Antineoplastic
DG03134  Proteasome inhibitor

Name of this drug: Delanzomib (USAN)
KEGG drug D10110

Classification
Drug groups > Antineoplastic > DG03134  Proteasome inhibitor
Target-based classification of drugs > Peptidases and inhibitors > Threonine peptidases > Proteasome family > PSMB5
Target-based classification of drugs > Peptidases and inhibitors > Threonine peptidases > Proteasome family > PSMB1

Comment
Treatment of multiple myeloma, mantel cell lymphoma

Cross-references
CAS: 847499-27-8
PubChem: 135626828
ChEBI: 141530
